MNXR153339: dihydroorotic acid dehydrogenase (menaquinone 6)

Reaction: orotate (MNXM235) + menaquinol-6 (MNXM7517) = (S)-dihydroorotate (MNXM252) + menaquinone-6 (MNXM727389)
Mass and charge balanced.
Compounds:
- orotate (MNXM235; chebi:30839), C5H3N2O4, charge -1, SMILES O=C1C=C(C(=O)[O-])NC(=O)N1
- menaquinol-6 (MNXM7517; chebi:84536), C41H58O2, charge 0, SMILES CC(C)=CCC/C(C)=C/CC/C(C)=C/CC/C(C)=C/CC/C(C)=C/CC/C(C)=C/CC1=C(C)C(O)=C2C=CC=CC2=C1O
- (S)-dihydroorotate (MNXM252; chebi:30864), C5H5N2O4, charge -1, SMILES O=C1C[C@@H](C(=O)[O-])NC(=O)N1
- menaquinone-6 (MNXM727389; metacycM:CPD-9724), C41H56O2, charge 0, SMILES CC(C)=CCC/C(C)=C/CC/C(C)=C/CC/C(C)=C/CC/C(C)=C/CC/C(C)=C/CC1=C(C)C(=O)C2=C(C=CC=C2)C1=O

The same reaction in each source database:
- ModelSEED rxn10793 (dihydroorotic acid dehydrogenase (menaquinone 6); DHORD3; dihydrooroticaciddehydrogenase-menaquinone6): S-Dihydroorotate + Menaquinone6 = Orotate + Menaquinol6
